Glutathione
Clarias batrachus, Comparative Toxicogenomics Database, MeSH D005978

Effects on cell and tissue processes:
- [Chlorpyrifos results in increased glutathione metabolic process] which results in increased abundance of Glutathione, in Liver (PMID 27810534)
- [Monocrotophos results in increased glutathione metabolic process] which results in increased abundance of Glutathione, in Liver (PMID 27810534)
